Reaction: ADP-beta-D-ribose (MNXM1104545) + 1,N6-etheno-Nicotinamide (MNXM165442) = 1,N6-etheno-NAD (MNXM165441) + H2O (WATER)
Not balanced or not checked.
Compounds:
- ADP-beta-D-ribose (MNXM1104545; chebi:191409), C15H23N5O14P2, charge 0, SMILES NC1=C2N=CN([C@@H]3O[C@H](COP(=O)(O)OP(=O)(O)OC[C@H]4O[C@@H](O)[C@H](O)[C@@H]4O)[C@@H](O)[C@H]3O)C2=NC=N1
- 1,N6-etheno-Nicotinamide (MNXM165442; sabiorkM:27545)
- 1,N6-etheno-NAD (MNXM165441; sabiorkM:27546)
- H2O (WATER; mnx:WATER), H2O, charge 0, SMILES [H]O[H]

The same reaction in each source database:
- SABIO-RK: H2O + 1,N6-etheno-NAD+ = ADPribose + 1,N6-etheno-Nicotinamide

Names: NAD(+) glycohydrolase
EC numbers: 3.2.2.5 (NAD(+) glycohydrolase)
Source identifiers: SABIO-RK 12306
MetaNetX MNXR131212
